Pathway figure: PKC Activation Induces Inflammatory Response and Cell Death in Human Bronchial Epithelial Cells
Paper: PKC Activation Induces Inflammatory Response and Cell Death in Human Bronchial Epithelial Cells. Hyunhee Kim, et al. PLoS One. 2013;8(5):e64182. PMC3656947, Figure 3
Possible Homo sapiens genes, matched automatically to the figure's text: PLK3, IL6, TNF, NFKBIZ, RIPK4, MFHAS1, HAS2, TNFAIP2, SLC2A6, ADAMTS9, STK10, RELA, REL, RELB, RNF19B, G0S2, CLIP2, TNFRSF10A, TNFAIP8, B3GNT5, ALDH1A3, EHD1, VGLL4, ARID2, SERPINB8, PPP3CC, SCIN, ABTB2

Caption: Top two interaction networks generated by Ingenuity Pathway Analysis from significantly regulated genes after 4 hours of PDBu stimulation. The networks were centered on NFκB (A) and TNF-α (B). Both of these networks are closely related to inflammation and cell death.
